# sodium/hydrogen exchange regulatory cofactor NHE-RF2
KEGG ortholog K13358
Symbol: SLC9A3R2, NHERF2

## Pathways
- Aldosterone-regulated sodium reabsorption (map04960)

## Functional classification
- KEGG Orthology (KO) > Brite Hierarchies > Protein families: signaling and cellular processes > Transporters
- Transporters > Other transporters > Accessory factors involved in transport

## Genes in model organisms
- Homo sapiens (human): NHERF2
- Mus musculus (house mouse): Nherf2
- Rattus norvegicus (rat): Nherf2
- Danio rerio (zebrafish): 100535100

## Cross-references
- TC: 8.A.24.1.2

## References
- Donowitz M et al. NHERF family and NHE3 regulation. J Physiol 567:3-11 (2005) doi:10.1113/jphysiol.2005.090399
- Bhattacharya R et al. NHERF-2 maintains endothelial homeostasis. Blood 119:4798-806 (2012) doi:10.1182/blood-2011-11-392563
